Organism: Clostridium perfringens (strain SM101 / Type A)

Sub-pathway: N-acetyl-alpha-D-glucosamine 1-phosphate from alpha-D-glucosamine 6-phosphate (route II)
Step 2 of 2: Bifunctional protein GlmU, gene glmU (CPR_2499), UniProt Q0SQ61, EC 2.7.7.23, 2.3.1.157
  alpha-D-glucosamine 1-phosphate + acetyl-CoA = N-acetyl-alpha-D-glucosamine 1-phosphate + CoA + H(+) [RHEA:13725]
  N-acetyl-alpha-D-glucosamine 1-phosphate + UTP + H(+) = UDP-N-acetyl-alpha-D-glucosamine + diphosphate [RHEA:13509]
  Cofactors: Mg(2+)
  Location: Cytoplasm
  Evidence for the pathway: by sequence model

Sub-pathway: UDP-N-acetyl-alpha-D-glucosamine from N-acetyl-alpha-D-glucosamine 1-phosphate
Step 1 of 1: Bifunctional protein GlmU, gene glmU (CPR_2499), UniProt Q0SQ61, EC 2.7.7.23, 2.3.1.157
  alpha-D-glucosamine 1-phosphate + acetyl-CoA = N-acetyl-alpha-D-glucosamine 1-phosphate + CoA + H(+) [RHEA:13725]
  N-acetyl-alpha-D-glucosamine 1-phosphate + UTP + H(+) = UDP-N-acetyl-alpha-D-glucosamine + diphosphate [RHEA:13509]
  Cofactors: Mg(2+)
  Location: Cytoplasm
  Evidence for the pathway: by sequence model

Pathway: UDP-N-acetyl-alpha-D-glucosamine biosynthesis (nucleotide-sugar biosynthesis) in Clostridium perfringens (strain SM101 / Type A).
